L-methionine biosynthesis via de novo pathway in Aspergillus fumigatus (strain ATCC MYA-4609 / CBS 101355 / FGSC A1100 / Af293) (Neosartorya fumigata)

Class: Amino-acid biosynthesis

Sub-pathway: L-homoserine from L-aspartate
Step 2 of 3: Aspartate-semialdehyde dehydrogenase, gene hom2, UniProt Q4WWR8, EC 1.2.1.11
  4-phospho-L-aspartate + NADPH + H(+) => L-aspartate 4-semialdehyde + phosphate + NADP(+) [RHEA:24284] PMID:28045392, PMID:29608391
  Regulation: Inhibited by 4-amino-3-hydroxynaphthalene-1-sulfonic acid and the competitive inhibitor 1,4-benzoquinone and derivates such as 2-chloro-3-methoxy-1,4-naphthoquinone, 2,3-dichloro-1,4-naphthoquinone, 2-chloro-1,4-naphthoquinone, 2-bromo-1,4-naphthoquinone and 2,3-dichloro-5,8-dihydroxy-1,4-naphthoquinone.
  Location: Cytoplasm, cytosol. Nucleus
  Function: Catalyzes the NADPH-dependent formation of L-aspartate 4-semialdehyde (L-ASA) by the reductive dephosphorylation of 4-phospho-L-aspartate (PubMed:28045392, PubMed:29608391). Mediates the second step in the biosynthesis of amino acids that derive from aspartate (the aspartate family of amino acids), including methionine and threonine, the latter of which is a precursor to isoleucine (PubMed:28045392).
  Evidence for the pathway: experimental (PMID:28045392)
